dTMP (cpd00298) in ModelSEED biochemistry

formula C10H13N2O8P, charge -2, mass 321.0; SMILES Cc1cn([C@H]2C[C@H](O)[C@@H](COP(=O)([O-])[O-])O2)c(=O)[nH]c1=O; InChIKey GYOZYWVXFNDGLU-XLPZGREQSA-L

Synonyms: 5'-O-phosphonatothymidine; 5'-Thymidylic acid; 5'-thymidylic acid; 5-methyluridine 5'-phosphate; Deoxythymidine 5'-phosphate; Deoxythymidylic acid; TMP dianion; Thymidine 5'-phosphate

KEGG C00364; MetaCyc TMP; ChEBI 63528; BiGG dtmp

Formed in:
- ATP + Thymidine <=> ADP + H+ + dTMP (rxn01143, EC 2.7.1.21)
- ADP + Thymidine <=> AMP + H+ + dTMP (rxn01144, EC 2.7.1.118)
- AMP + Thymidine <=> Adenosine + dTMP (rxn01147, EC 2.7.1.114)
- H2O + dTDP => Phosphate + H+ + dTMP (rxn01511, EC 3.6.1.5, 3.6.1.6)
- 5-10-Methylenetetrahydrofolate + dUMP => dTMP + Dihydrofolate (rxn01520, EC 2.1.1.45)
- 5-10-Methylenetetrahydrofolate + dUMP + FADH2 => FAD + Tetrahydrofolate + dTMP (rxn04464, EC 2.1.1.148)
- H+ [outside] + dTMP [outside] <=> H+ [inside] + dTMP [inside] (rxn05679)
- dTMP [inside] <=> dTMP [outside] (rxn08374)
- H2O + TTP => PPi + H+ + dTMP (rxn09014, EC 3.6.1.-)
- 5-10-Methylenetetrahydrofolate + dUMP + FMNH2 => FMN + Tetrahydrofolate + dTMP (rxn11007, EC 2.1.1.45)
- NADPH + H+ + 5-10-Methylenetetrahydrofolate + dUMP => NADP + Tetrahydrofolate + dTMP (rxn37797, EC 2.1.1.148)
- 2 H2O + TTP => 2 Phosphate + 2 H+ + dTMP (rxn44853)
- NADPH + H+ + dUMP + METHYLENE-THF-GLU-N <=> NADP + dTMP + THF-GLU-N (rxn47037, EC 2.1.1.148)
- dUMP + METHYLENE-THF-GLU-N <=> dTMP + DIHYDROFOLATE-GLU-N (rxn47426, EC 2.1.1.45)
- NADPH + Formaldehyde + H+ + dUMP => H2O + NADP + dTMP (rxn56498)
Consumed in:
- H2O + dTMP <=> Phosphate + Thymidine (rxn01145, EC 3.1.3.35, 3.1.3.5)
- ATP + dTMP <=> ADP + dTDP (rxn01513, EC 2.7.4.12, 2.7.4.13)
- 337.2 ATP + 17.7 dCMP + 32.3 dAMP + 17.7 dGMP + 32.3 dTMP <=> 337.2 ADP + 337.2 Phosphate + 100 DNA (rxn11296)
- GTP + dTMP <=> GDP + dTDP (rxn47401)
- H2O + dTMP => Thymine + deoxyribose-5-phosphate (rxn53353)
- dGTP + dTMP <=> dGDP + dTDP (rxn55204)